One subsystem of OptFlux repository model iMF721, a genome-scale metabolic model of an organism that the file does not name: 1 reaction and 4 genes.
The model file names no subsystems; reactions are grouped by the subsystem or pathway that their identifiers have in BiGG, VMH, KEGG or MetaCyc, so a group may be only a fragment of its pathway.

- FAD + Succinate <-> Fumarate + FADH2 in the cytosol. Succinate:(acceptor) oxidoreductase (EC 1.3.99.1), encoded by PSHAa1651 and PSHAa1650 and PSHAa1649 and PSHAa1648.

Subsystem: Carbon fixation pathways in prokaryotes